MED4: innate immunity interactions
Curated in InnateDB. Organism: Homo sapiens.

- AES interacts with MED4 (physical association). two hybrid, PMID 25416956